A logical model


Species
- ALX: levels 0-1
- AMPs: levels 0-1
- AhR: levels 0-1
- BLT1: levels 0-1
- CCL20: levels 0-1
- CCR6: levels 0-1
- CD109: levels 0-1
- CD28: levels 0-1
- CD80: levels 0-1
- CEBPB: levels 0-1
- CREB1: levels 0-1
- CTLA4: levels 0-1
- CXCL8: levels 0-1
- CXCR2: levels 0-1
- Death: levels 0-1
- Diff_KC: levels 0-1
- Division: levels 0-1
- EP2: levels 0-1
- EP4: levels 0-1
- FOXP3: levels 0-1
- Fibroblast: levels 0-1
- GATA3: levels 0-1
- IFNAR: levels 0-1
- IFNGR: levels 0-1
- IFNa: levels 0-1
- IFNg: levels 0-1
- IL10: levels 0-1
- IL10R: levels 0-1
- IL12: levels 0-1
- IL12R: levels 0-1
- IL17: levels 0-1
- IL17R: levels 0-1
- IL19: levels 0-1
- IL19R: levels 0-1
- IL1R: levels 0-1
- IL1RL2: levels 0-1
- IL1b: levels 0-1
- IL22: levels 0-1
- IL22R: levels 0-1
- IL23: levels 0-1
- IL23R: levels 0-1
- IL36: levels 0-1
- IL4: levels 0-1
- IL4R: levels 0-1
- IL6: levels 0-1
- IL6R: levels 0-1
- ILC3: levels 0-1
- IRF7: levels 0-1
- KC: levels 0-1
- KGF: levels 0-1
- KGFR: levels 0-1
- LC: levels 0-1
- LL37_Nucl: levels 0-1
- LTB4: levels 0-1
- LXs: levels 0-1
- M1: levels 0-1
- M2: levels 0-1
- NFKB1_Rela: levels 0-1
- NFKB1_hd: levels 0-1
- NFKBIZ: levels 0-1
- Neutrophil: levels 0-1
- PGE2: levels 0-1
- Prol_KC: levels 0-1
- RORgamma: levels 0-1
- STAT1: levels 0-1
- STAT3: levels 0-1
- STAT6: levels 0-1
- TGFBR: levels 0-1
- TGFb: levels 0-1
- TLR4: levels 0-1
- TLR7: levels 0-1
- TNFAR: levels 0-1
- TNFa: levels 0-1
- TRAF3IP2: levels 0-1
- TYK2: levels 0-1
- Tbet: levels 0-1
- Th0: levels 0-1
- Th1: levels 0-1
- Th17: levels 0-1
- Th2: levels 0-1
- Th22: levels 0-1
- Treg: levels 0-1
- Trigger: levels 0-1
- aKC: levels 0-1
- iDC: levels 0-1
- pDC: levels 0-1
- preDiff_KC: levels 0-1

Logical rules
- ALX: level 1 if ALX = 1 and LXs = 1; otherwise 0
   inputs: ALX (activates), LXs (activates)
- AMPs: level 1 if NFKB1_Rela = 0 and NFKBIZ = 0 and Neutrophil = 1 or NFKB1_Rela = 0 and NFKBIZ = 1 and Neutrophil = 0 and Prol_KC = 1 or NFKB1_Rela = 0 and NFKBIZ = 1 and Neutrophil = 1 or NFKB1_Rela = 1 and Neutrophil = 0 and Prol_KC = 1 or NFKB1_Rela = 1 and Neutrophil = 1; otherwise 0
   inputs: NFKB1_Rela (activates), NFKBIZ (activates), Neutrophil (activates), Prol_KC (activates)
- AhR: level 1 if IL23R = 1 and IL6R = 1 and TNFAR = 1; otherwise 0
   inputs: IL23R (activates), IL6R (activates), TNFAR (activates)
- BLT1: level 1 if BLT1 = 1 and LTB4 = 1; otherwise 0
   inputs: BLT1 (activates), LTB4 (activates)
- CCL20: level 1 if Prol_KC = 1 and STAT3 = 1; otherwise 0
   inputs: Prol_KC (activates), STAT3 (activates)
- CCR6: level 1 if CCL20 = 1 and CCR6 = 1; otherwise 0
   inputs: CCL20 (activates), CCR6 (activates)
- CD109: level 1 if Prol_KC = 1; otherwise 0
   inputs: Prol_KC (activates)
- CD28: level 1 if CD28 = 1 and CD80 = 1; otherwise 0
   inputs: CD28 (activates), CD80 (activates)
- CD80: level 1 if TLR7 = 1 and iDC = 0 and pDC = 1 or TLR7 = 1 and iDC = 1; otherwise 0
   inputs: TLR7 (activates), iDC (activates), pDC (activates)
- CEBPB: level 1 if IL17R = 1; otherwise 0
   inputs: IL17R (activates)
- CREB1: level 1 if EP2 = 0 and EP4 = 1 or EP2 = 1; otherwise 0
   inputs: EP2 (activates), EP4 (activates)
- CTLA4: level 1 if CD28 = 1 and CD80 = 1 and CTLA4 = 0; otherwise 0
   inputs: CD28 (activates), CD80 (activates), CTLA4 (inhibits)
- CXCL8: level 1 if NFKBIZ = 0 and Prol_KC = 0 and aKC = 1 or NFKBIZ = 0 and Prol_KC = 1 and STAT3 = 0 and TLR4 = 0 and aKC = 1 or NFKBIZ = 0 and Prol_KC = 1 and STAT3 = 0 and TLR4 = 1 or NFKBIZ = 0 and Prol_KC = 1 and STAT3 = 1 or NFKBIZ = 1 and Prol_KC = 0 and aKC = 1 or NFKBIZ = 1 and Prol_KC = 1; otherwise 0
   inputs: NFKBIZ (activates), Prol_KC (activates), STAT3 (activates), TLR4 (activates), aKC (activates)
- CXCR2: level 1 if CXCL8 = 1 and CXCR2 = 1; otherwise 0
   inputs: CXCL8 (activates), CXCR2 (activates)
- Death: level 1 if Death = 0 and Prol_KC = 1 or Death = 1; otherwise 0
   inputs: Death (activates), Prol_KC (activates)
- Diff_KC: level 1 if CD109 = 0 and IL17R = 0 and IL1RL2 = 0 and IL22R = 0 and KC = 0 and TGFBR = 0 and preDiff_KC = 1 or CD109 = 0 and IL17R = 0 and IL1RL2 = 0 and IL22R = 0 and KC = 0 and TGFBR = 1 or CD109 = 0 and IL17R = 0 and IL1RL2 = 0 and IL22R = 0 and KC = 1 or CD109 = 0 and IL17R = 0 and IL1RL2 = 0 and IL22R = 1 and KC = 0 and TGFBR = 1 or CD109 = 0 and IL17R = 0 and IL1RL2 = 0 and IL22R = 1 and KC = 1 or CD109 = 0 and IL17R = 0 and IL1RL2 = 1 and KC = 0 and TGFBR = 1 or CD109 = 0 and IL17R = 0 and IL1RL2 = 1 and KC = 1 or CD109 = 0 and IL17R = 1 and KC = 0 and TGFBR = 1 or CD109 = 0 and IL17R = 1 and KC = 1 or CD109 = 1 and IL17R = 0 and IL1RL2 = 0 and IL22R = 0 and KC = 0 and preDiff_KC = 1 or CD109 = 1 and IL17R = 0 and IL1RL2 = 0 and IL22R = 0 and KC = 1 or CD109 = 1 and IL17R = 0 and IL1RL2 = 0 and IL22R = 1 and KC = 1 or CD109 = 1 and IL17R = 0 and IL1RL2 = 1 and KC = 1 or CD109 = 1 and IL17R = 1 and KC = 1; otherwise 0
   inputs: CD109 (inhibits), IL17R (inhibits), IL1RL2 (inhibits), IL22R (inhibits), KC (activates), TGFBR (activates), preDiff_KC (activates)
- Division: level 1 if Division = 0 and Prol_KC = 1 or Division = 1; otherwise 0
   inputs: Division (activates), Prol_KC (activates)
- EP2: level 1 if EP2 = 1 and PGE2 = 1; otherwise 0
   inputs: EP2 (activates), PGE2 (activates)
- EP4: level 1 if EP4 = 1 and PGE2 = 1; otherwise 0
   inputs: EP4 (activates), PGE2 (activates)
- FOXP3: level 1 if TGFBR = 1 and Treg = 1; otherwise 0
   inputs: TGFBR (activates), Treg (activates)
- Fibroblast: level 1 if IL19R = 1; otherwise 0
   inputs: IL19R (activates)
- GATA3: level 1 if IL4 = 1; otherwise 0
   inputs: IL4 (activates)
- IFNAR: level 1 if IFNAR = 1 and IFNa = 1; otherwise 0
   inputs: IFNAR (activates), IFNa (activates)
- IFNGR: level 1 if IFNGR = 1 and IFNg = 1; otherwise 0
   inputs: IFNGR (activates), IFNg (activates)
- IFNa: level 1 if IRF7 = 1 and pDC = 1; otherwise 0
   inputs: IRF7 (activates), pDC (activates)
- IFNg: level 1 if Th1 = 1; otherwise 0
   inputs: Th1 (activates)
- IL10: level 1 if CXCR2 = 0 and FOXP3 = 0 and Fibroblast = 0 and GATA3 = 0 and M2 = 1 or CXCR2 = 0 and FOXP3 = 0 and Fibroblast = 0 and GATA3 = 1 and M2 = 0 and Th2 = 1 or CXCR2 = 0 and FOXP3 = 0 and Fibroblast = 0 and GATA3 = 1 and M2 = 1 or CXCR2 = 0 and FOXP3 = 0 and Fibroblast = 1 and GATA3 = 0 and M2 = 0 and TNFAR = 0 or CXCR2 = 0 and FOXP3 = 0 and Fibroblast = 1 and GATA3 = 0 and M2 = 1 or CXCR2 = 0 and FOXP3 = 0 and Fibroblast = 1 and GATA3 = 1 and M2 = 0 and TNFAR = 0 or CXCR2 = 0 and FOXP3 = 0 and Fibroblast = 1 and GATA3 = 1 and M2 = 0 and TNFAR = 1 and Th2 = 1 or CXCR2 = 0 and FOXP3 = 0 and Fibroblast = 1 and GATA3 = 1 and M2 = 1 or CXCR2 = 0 and FOXP3 = 1 and Fibroblast = 0 and GATA3 = 0 and M2 = 0 and Treg = 1 or CXCR2 = 0 and FOXP3 = 1 and Fibroblast = 0 and GATA3 = 0 and M2 = 1 or CXCR2 = 0 and FOXP3 = 1 and Fibroblast = 0 and GATA3 = 1 and M2 = 0 and Th2 = 0 and Treg = 1 or CXCR2 = 0 and FOXP3 = 1 and Fibroblast = 0 and GATA3 = 1 and M2 = 0 and Th2 = 1 or CXCR2 = 0 and FOXP3 = 1 and Fibroblast = 0 and GATA3 = 1 and M2 = 1 or CXCR2 = 0 and FOXP3 = 1 and Fibroblast = 1 and GATA3 = 0 and M2 = 0 and TNFAR = 0 or CXCR2 = 0 and FOXP3 = 1 and Fibroblast = 1 and GATA3 = 0 and M2 = 0 and TNFAR = 1 and Treg = 1 or CXCR2 = 0 and FOXP3 = 1 and Fibroblast = 1 and GATA3 = 0 and M2 = 1 or CXCR2 = 0 and FOXP3 = 1 and Fibroblast = 1 and GATA3 = 1 and M2 = 0 and TNFAR = 0 or CXCR2 = 0 and FOXP3 = 1 and Fibroblast = 1 and GATA3 = 1 and M2 = 0 and TNFAR = 1 and Th2 = 0 and Treg = 1 or CXCR2 = 0 and FOXP3 = 1 and Fibroblast = 1 and GATA3 = 1 and M2 = 0 and TNFAR = 1 and Th2 = 1 or CXCR2 = 0 and FOXP3 = 1 and Fibroblast = 1 and GATA3 = 1 and M2 = 1 or CXCR2 = 1 and FOXP3 = 0 and GATA3 = 0 and M2 = 1 or CXCR2 = 1 and FOXP3 = 0 and GATA3 = 1 and M2 = 0 and Th2 = 1 or CXCR2 = 1 and FOXP3 = 0 and GATA3 = 1 and M2 = 1 or CXCR2 = 1 and FOXP3 = 1 and GATA3 = 0 and M2 = 0 and Treg = 1 or CXCR2 = 1 and FOXP3 = 1 and GATA3 = 0 and M2 = 1 or CXCR2 = 1 and FOXP3 = 1 and GATA3 = 1 and M2 = 0 and Th2 = 0 and Treg = 1 or CXCR2 = 1 and FOXP3 = 1 and GATA3 = 1 and M2 = 0 and Th2 = 1 or CXCR2 = 1 and FOXP3 = 1 and GATA3 = 1 and M2 = 1; otherwise 0
   inputs: CXCR2 (inhibits), FOXP3 (activates), Fibroblast (activates), GATA3 (activates), M2 (activates), TNFAR (inhibits), Th2 (activates), Treg (activates)
- IL10R: level 1 if IL10 = 1 and IL10R = 1; otherwise 0
   inputs: IL10 (activates), IL10R (activates)
- IL12: level 1 if NFKB1_Rela = 0 and STAT1 = 1 and TYK2 = 1 and iDC = 1 or NFKB1_Rela = 1 and TYK2 = 1 and iDC = 1; otherwise 0
   inputs: NFKB1_Rela (activates), STAT1 (activates), TYK2 (activates), iDC (activates)
- IL12R: level 1 if CREB1 = 1 and IL12 = 1 and IL12R = 1; otherwise 0
   inputs: CREB1 (activates), IL12 (activates), IL12R (activates)
- IL17: level 1 if ILC3 = 0 and Neutrophil = 0 and RORgamma = 0 and STAT3 = 1 and STAT6 = 0 and Th17 = 1 or ILC3 = 0 and Neutrophil = 0 and RORgamma = 1 and Th17 = 1 or ILC3 = 0 and Neutrophil = 1 or ILC3 = 1 and Neutrophil = 0 and RORgamma = 0 and STAT3 = 1 and STAT6 = 0 and Th17 = 1 or ILC3 = 1 and Neutrophil = 0 and RORgamma = 1 or ILC3 = 1 and Neutrophil = 1; otherwise 0
   inputs: ILC3 (activates), Neutrophil (activates), RORgamma (activates), STAT3 (activates), STAT6 (inhibits), Th17 (activates)
- IL17R: level 1 if IL17 = 1 and IL17R = 1; otherwise 0
   inputs: IL17 (activates), IL17R (activates)
- IL19: level 1 if CEBPB = 0 and NFKB1_Rela = 1 and Prol_KC = 1 or CEBPB = 1 and Prol_KC = 1; otherwise 0
   inputs: CEBPB (activates), NFKB1_Rela (activates), Prol_KC (activates)
- IL19R: level 1 if IL19 = 1 and IL19R = 1; otherwise 0
   inputs: IL19 (activates), IL19R (activates)
- IL1R: level 1 if IL1R = 1 and IL1b = 1; otherwise 0
   inputs: IL1R (activates), IL1b (activates)
- IL1RL2: level 1 if IL1RL2 = 1 and IL36 = 1; otherwise 0
   inputs: IL1RL2 (activates), IL36 (activates)
- IL1b: level 1 if NFKB1_Rela = 0 and Neutrophil = 0 and Prol_KC = 0 and STAT1 = 0 and Th0 = 1 or NFKB1_Rela = 0 and Neutrophil = 0 and Prol_KC = 0 and STAT1 = 1 and STAT6 = 0 and Th0 = 0 and iDC = 1 or NFKB1_Rela = 0 and Neutrophil = 0 and Prol_KC = 0 and STAT1 = 1 and STAT6 = 0 and Th0 = 1 or NFKB1_Rela = 0 and Neutrophil = 0 and Prol_KC = 0 and STAT1 = 1 and STAT6 = 1 and Th0 = 1 or NFKB1_Rela = 0 and Neutrophil = 0 and Prol_KC = 1 or NFKB1_Rela = 0 and Neutrophil = 1 or NFKB1_Rela = 1; otherwise 0
   inputs: NFKB1_Rela (activates), Neutrophil (activates), Prol_KC (activates), STAT1 (activates), STAT6 (inhibits), Th0 (activates), iDC (activates)
- IL22: level 1 if Neutrophil = 0 and STAT3 = 1 and Th17 = 0 and Th22 = 1 or Neutrophil = 0 and STAT3 = 1 and Th17 = 1 or Neutrophil = 1; otherwise 0
   inputs: Neutrophil (activates), STAT3 (activates), Th17 (activates), Th22 (activates)
- IL22R: level 1 if IL22 = 1 and IL22R = 1; otherwise 0
   inputs: IL22 (activates), IL22R (activates)
- IL23: level 1 if CCL20 = 0 and EP4 = 0 and NFKB1_Rela = 0 and Neutrophil = 1 or CCL20 = 0 and EP4 = 0 and NFKB1_Rela = 1 and Neutrophil = 0 and Prol_KC = 1 or CCL20 = 0 and EP4 = 0 and NFKB1_Rela = 1 and Neutrophil = 1 or CCL20 = 0 and EP4 = 1 and IRF7 = 0 and NFKB1_Rela = 0 and Neutrophil = 0 and STAT1 = 0 and STAT3 = 1 and iDC = 1 or CCL20 = 0 and EP4 = 1 and IRF7 = 0 and NFKB1_Rela = 0 and Neutrophil = 0 and STAT1 = 1 and iDC = 1 or CCL20 = 0 and EP4 = 1 and IRF7 = 0 and NFKB1_Rela = 0 and Neutrophil = 1 or CCL20 = 0 and EP4 = 1 and IRF7 = 0 and NFKB1_Rela = 1 and Neutrophil = 0 and Prol_KC = 0 and iDC = 1 or CCL20 = 0 and EP4 = 1 and IRF7 = 0 and NFKB1_Rela = 1 and Neutrophil = 0 and Prol_KC = 1 or CCL20 = 0 and EP4 = 1 and IRF7 = 0 and NFKB1_Rela = 1 and Neutrophil = 1 or CCL20 = 0 and EP4 = 1 and IRF7 = 1 and NFKB1_Rela = 0 and Neutrophil = 0 and iDC = 1 or CCL20 = 0 and EP4 = 1 and IRF7 = 1 and NFKB1_Rela = 0 and Neutrophil = 1 or CCL20 = 0 and EP4 = 1 and IRF7 = 1 and NFKB1_Rela = 1 and Neutrophil = 0 and Prol_KC = 0 and iDC = 1 or CCL20 = 0 and EP4 = 1 and IRF7 = 1 and NFKB1_Rela = 1 and Neutrophil = 0 and Prol_KC = 1 or CCL20 = 0 and EP4 = 1 and IRF7 = 1 and NFKB1_Rela = 1 and Neutrophil = 1 or CCL20 = 1 and EP4 = 0 and M1 = 0 and NFKB1_Rela = 0 and Neutrophil = 1 or CCL20 = 1 and EP4 = 0 and M1 = 0 and NFKB1_Rela = 1 and Neutrophil = 0 and Prol_KC = 1 or CCL20 = 1 and EP4 = 0 and M1 = 0 and NFKB1_Rela = 1 and Neutrophil = 1 or CCL20 = 1 and EP4 = 0 and M1 = 1 or CCL20 = 1 and EP4 = 1 and IRF7 = 0 and M1 = 0 and NFKB1_Rela = 0 and Neutrophil = 0 and STAT1 = 0 and STAT3 = 1 and iDC = 1 or CCL20 = 1 and EP4 = 1 and IRF7 = 0 and M1 = 0 and NFKB1_Rela = 0 and Neutrophil = 0 and STAT1 = 1 and iDC = 1 or CCL20 = 1 and EP4 = 1 and IRF7 = 0 and M1 = 0 and NFKB1_Rela = 0 and Neutrophil = 1 or CCL20 = 1 and EP4 = 1 and IRF7 = 0 and M1 = 0 and NFKB1_Rela = 1 and Neutrophil = 0 and Prol_KC = 0 and iDC = 1 or CCL20 = 1 and EP4 = 1 and IRF7 = 0 and M1 = 0 and NFKB1_Rela = 1 and Neutrophil = 0 and Prol_KC = 1 or CCL20 = 1 and EP4 = 1 and IRF7 = 0 and M1 = 0 and NFKB1_Rela = 1 and Neutrophil = 1 or CCL20 = 1 and EP4 = 1 and IRF7 = 0 and M1 = 1 or CCL20 = 1 and EP4 = 1 and IRF7 = 1 and M1 = 0 and NFKB1_Rela = 0 and Neutrophil = 0 and iDC = 1 or CCL20 = 1 and EP4 = 1 and IRF7 = 1 and M1 = 0 and NFKB1_Rela = 0 and Neutrophil = 1 or CCL20 = 1 and EP4 = 1 and IRF7 = 1 and M1 = 0 and NFKB1_Rela = 1 and Neutrophil = 0 and Prol_KC = 0 and iDC = 1 or CCL20 = 1 and EP4 = 1 and IRF7 = 1 and M1 = 0 and NFKB1_Rela = 1 and Neutrophil = 0 and Prol_KC = 1 or CCL20 = 1 and EP4 = 1 and IRF7 = 1 and M1 = 0 and NFKB1_Rela = 1 and Neutrophil = 1 or CCL20 = 1 and EP4 = 1 and IRF7 = 1 and M1 = 1; otherwise 0
   inputs: CCL20 (activates), EP4 (activates), IRF7 (activates), M1 (activates), NFKB1_Rela (activates), Neutrophil (activates), Prol_KC (activates), STAT1 (activates), STAT3 (activates), iDC (activates)
- IL23R: level 1 if CREB1 = 1 and IL23 = 1 and IL23R = 1 and STAT3 = 1; otherwise 0
   inputs: CREB1 (activates), IL23 (activates), IL23R (activates), STAT3 (activates)
- IL36: level 1 if NFKB1_Rela = 0 and NFKBIZ = 0 and Neutrophil = 0 and Prol_KC = 1 and STAT3 = 1 or NFKB1_Rela = 0 and NFKBIZ = 0 and Neutrophil = 1 or NFKB1_Rela = 0 and NFKBIZ = 1 and Neutrophil = 0 and Prol_KC = 1 or NFKB1_Rela = 0 and NFKBIZ = 1 and Neutrophil = 1 or NFKB1_Rela = 1 and Neutrophil = 0 and Prol_KC = 1 or NFKB1_Rela = 1 and Neutrophil = 1; otherwise 0
   inputs: NFKB1_Rela (activates), NFKBIZ (activates), Neutrophil (activates), Prol_KC (activates), STAT3 (activates)
- IL4: level 1 if GATA3 = 1 and Tbet = 0 and Th2 = 1; otherwise 0
   inputs: GATA3 (activates), Tbet (inhibits), Th2 (activates)
- IL4R: level 1 if IL4 = 1 and IL4R = 1; otherwise 0
   inputs: IL4 (activates), IL4R (activates)
- IL6: level 1 if CEBPB = 0 and Fibroblast = 0 and Prol_KC = 0 and iDC = 1 or CEBPB = 0 and Fibroblast = 0 and Prol_KC = 1 and STAT3 = 0 and iDC = 1 or CEBPB = 0 and Fibroblast = 0 and Prol_KC = 1 and STAT3 = 1 or CEBPB = 0 and Fibroblast = 1 and IFNGR = 0 and Prol_KC = 0 and iDC = 1 or CEBPB = 0 and Fibroblast = 1 and IFNGR = 0 and Prol_KC = 1 and STAT3 = 0 and iDC = 1 or CEBPB = 0 and Fibroblast = 1 and IFNGR = 0 and Prol_KC = 1 and STAT3 = 1 or CEBPB = 0 and Fibroblast = 1 and IFNGR = 1 or CEBPB = 1 and Fibroblast = 0 and Prol_KC = 0 and iDC = 1 or CEBPB = 1 and Fibroblast = 0 and Prol_KC = 1 or CEBPB = 1 and Fibroblast = 1 and IFNGR = 0 and Prol_KC = 0 and iDC = 1 or CEBPB = 1 and Fibroblast = 1 and IFNGR = 0 and Prol_KC = 1 or CEBPB = 1 and Fibroblast = 1 and IFNGR = 1; otherwise 0
   inputs: CEBPB (activates), Fibroblast (activates), IFNGR (activates), Prol_KC (activates), STAT3 (activates), iDC (activates)
- IL6R: level 1 if IL6 = 1 and IL6R = 1; otherwise 0
   inputs: IL6 (activates), IL6R (activates)
- ILC3: level 1 if RORgamma = 1; otherwise 0
   inputs: RORgamma (activates)
- IRF7: level 1 if TLR7 = 1; otherwise 0
   inputs: TLR7 (activates)
- KC: level 1 if Trigger = 0; otherwise 0
   inputs: Trigger (inhibits)
- KGF: level 1 if Fibroblast = 1 and STAT3 = 1; otherwise 0
   inputs: Fibroblast (activates), STAT3 (activates)
- KGFR: level 1 if KGF = 1 and KGFR = 1; otherwise 0
   inputs: KGF (activates), KGFR (activates)
- LC: level 1 if KC = 1; otherwise 0
   inputs: KC (activates)
- LL37_Nucl: level 1 if Neutrophil = 0 and aKC = 1 or Neutrophil = 1; otherwise 0
   inputs: Neutrophil (activates), aKC (activates)
- LTB4: level 1 if Neutrophil = 0 and Prol_KC = 1 or Neutrophil = 1; otherwise 0
   inputs: Neutrophil (activates), Prol_KC (activates)
- LXs: level 1 if M2 = 1 and Neutrophil = 1 and PGE2 = 1; otherwise 0
   inputs: M2 (activates), Neutrophil (activates), PGE2 (activates)
- M1: level 1 if CCR6 = 0 and Fibroblast = 0 and IL10R = 0 and TLR7 = 1 or CCR6 = 0 and Fibroblast = 1 and IL10R = 0 or CCR6 = 1 and Fibroblast = 0 and IFNAR = 0 and IL10R = 0 and TLR7 = 1 or CCR6 = 1 and Fibroblast = 0 and IFNAR = 1 and IL10R = 0 and STAT1 = 0 and TLR7 = 1 or CCR6 = 1 and Fibroblast = 0 and IFNAR = 1 and IL10R = 0 and STAT1 = 1 or CCR6 = 1 and Fibroblast = 1 and IL10R = 0; otherwise 0
   inputs: CCR6 (activates), Fibroblast (activates), IFNAR (activates), IL10R (inhibits), STAT1 (activates), TLR7 (activates)
- M2: level 1 if IL10R = 1; otherwise 0
   inputs: IL10R (activates)
- NFKB1_Rela: level 1 if ALX = 0 and EP4 = 0 and IFNAR = 0 and IL17R = 0 and IL1RL2 = 0 and NFKB1_hd = 0 and TLR4 = 0 and TLR7 = 0 and TNFAR = 1 or ALX = 0 and EP4 = 0 and IFNAR = 0 and IL17R = 0 and IL1RL2 = 0 and NFKB1_hd = 0 and TLR4 = 0 and TLR7 = 1 or ALX = 0 and EP4 = 0 and IFNAR = 0 and IL17R = 0 and IL1RL2 = 0 and NFKB1_hd = 0 and TLR4 = 1 or ALX = 0 and EP4 = 0 and IFNAR = 0 and IL17R = 0 and IL1RL2 = 1 and NFKB1_hd = 0 or ALX = 0 and EP4 = 0 and IFNAR = 0 and IL17R = 1 and IL1RL2 = 0 and NFKB1_hd = 0 and TLR4 = 0 and TLR7 = 0 and TNFAR = 0 and TRAF3IP2 = 1 or ALX = 0 and EP4 = 0 and IFNAR = 0 and IL17R = 1 and IL1RL2 = 0 and NFKB1_hd = 0 and TLR4 = 0 and TLR7 = 0 and TNFAR = 1 or ALX = 0 and EP4 = 0 and IFNAR = 0 and IL17R = 1 and IL1RL2 = 0 and NFKB1_hd = 0 and TLR4 = 0 and TLR7 = 1 or ALX = 0 and EP4 = 0 and IFNAR = 0 and IL17R = 1 and IL1RL2 = 0 and NFKB1_hd = 0 and TLR4 = 1 or ALX = 0 and EP4 = 0 and IFNAR = 0 and IL17R = 1 and IL1RL2 = 1 and NFKB1_hd = 0 or ALX = 0 and EP4 = 0 and IFNAR = 1 and IL17R = 0 and IL1RL2 = 0 and NFKB1_hd = 0 and TLR4 = 0 and TLR7 = 0 and TNFAR = 0 and TYK2 = 1 or ALX = 0 and EP4 = 0 and IFNAR = 1 and IL17R = 0 and IL1RL2 = 0 and NFKB1_hd = 0 and TLR4 = 0 and TLR7 = 0 and TNFAR = 1 or ALX = 0 and EP4 = 0 and IFNAR = 1 and IL17R = 0 and IL1RL2 = 0 and NFKB1_hd = 0 and TLR4 = 0 and TLR7 = 1 or ALX = 0 and EP4 = 0 and IFNAR = 1 and IL17R = 0 and IL1RL2 = 0 and NFKB1_hd = 0 and TLR4 = 1 or ALX = 0 and EP4 = 0 and IFNAR = 1 and IL17R = 0 and IL1RL2 = 1 and NFKB1_hd = 0 or ALX = 0 and EP4 = 0 and IFNAR = 1 and IL17R = 1 and IL1RL2 = 0 and NFKB1_hd = 0 and TLR4 = 0 and TLR7 = 0 and TNFAR = 0 and TRAF3IP2 = 0 and TYK2 = 1 or ALX = 0 and EP4 = 0 and IFNAR = 1 and IL17R = 1 and IL1RL2 = 0 and NFKB1_hd = 0 and TLR4 = 0 and TLR7 = 0 and TNFAR = 0 and TRAF3IP2 = 1 or ALX = 0 and EP4 = 0 and IFNAR = 1 and IL17R = 1 and IL1RL2 = 0 and NFKB1_hd = 0 and TLR4 = 0 and TLR7 = 0 and TNFAR = 1 or ALX = 0 and EP4 = 0 and IFNAR = 1 and IL17R = 1 and IL1RL2 = 0 and NFKB1_hd = 0 and TLR4 = 0 and TLR7 = 1 or ALX = 0 and EP4 = 0 and IFNAR = 1 and IL17R = 1 and IL1RL2 = 0 and NFKB1_hd = 0 and TLR4 = 1 or ALX = 0 and EP4 = 0 and IFNAR = 1 and IL17R = 1 and IL1RL2 = 1 and NFKB1_hd = 0 or ALX = 0 and EP4 = 1 and NFKB1_hd = 0; otherwise 0
   inputs: ALX (inhibits), EP4 (activates), IFNAR (activates), IL17R (activates), IL1RL2 (activates), NFKB1_hd (inhibits), TLR4 (activates), TLR7 (activates), TNFAR (activates), TRAF3IP2 (activates), TYK2 (activates)
- NFKB1_hd: level 1 if IL10R = 1; otherwise 0
   inputs: IL10R (activates)
- NFKBIZ: level 1 if IL1RL2 = 1 and NFKB1_Rela = 0 and Prol_KC = 1 and STAT3 = 1 or IL1RL2 = 1 and NFKB1_Rela = 1 and Prol_KC = 1; otherwise 0
   inputs: IL1RL2 (activates), NFKB1_Rela (activates), Prol_KC (activates), STAT3 (activates)
- Neutrophil: level 1 if ALX = 0 and BLT1 = 0 and CCR6 = 0 and CXCR2 = 0 and IL17R = 1 or ALX = 0 and BLT1 = 0 and CCR6 = 0 and CXCR2 = 1 or ALX = 0 and BLT1 = 0 and CCR6 = 1 or ALX = 0 and BLT1 = 1; otherwise 0
   inputs: ALX (inhibits), BLT1 (activates), CCR6 (activates), CXCR2 (activates), IL17R (activates)
- PGE2: level 1 if M1 = 0 and Neutrophil = 0 and Prol_KC = 0 and Th17 = 0 and iDC = 1 or M1 = 0 and Neutrophil = 0 and Prol_KC = 0 and Th17 = 1 or M1 = 0 and Neutrophil = 0 and Prol_KC = 1 or M1 = 0 and Neutrophil = 1 or M1 = 1; otherwise 0
   inputs: M1 (activates), Neutrophil (activates), Prol_KC (activates), Th17 (activates), iDC (activates)
- Prol_KC: level 1 if IFNGR = 0 and IL17R = 0 and IL1RL2 = 0 and IL22R = 1 or IFNGR = 0 and IL17R = 0 and IL1RL2 = 1 or IFNGR = 0 and IL17R = 1 or IFNGR = 1; otherwise 0
   inputs: IFNGR (activates), IL17R (activates), IL1RL2 (activates), IL22R (activates)
- RORgamma: level 1 if CREB1 = 0 and IL23R = 1 and IL6R = 1 and TGFBR = 1 or CREB1 = 1 and IL23R = 1; otherwise 0
   inputs: CREB1 (activates), IL23R (activates), IL6R (activates), TGFBR (activates)
- STAT1: level 1 if IFNAR = 0 and IFNGR = 1 or IFNAR = 1 and IFNGR = 0 and TYK2 = 1 or IFNAR = 1 and IFNGR = 1; otherwise 0
   inputs: IFNAR (activates), IFNGR (activates), TYK2 (activates)
- STAT3: level 1 if IL10R = 0 and IL17R = 0 and IL1R = 0 and IL22R = 0 and IL23R = 0 and IL6R = 1 and TYK2 = 1 or IL10R = 0 and IL17R = 0 and IL1R = 0 and IL22R = 0 and IL23R = 1 and TYK2 = 1 or IL10R = 0 and IL17R = 0 and IL1R = 0 and IL22R = 1 and TYK2 = 1 or IL10R = 0 and IL17R = 0 and IL1R = 1 and TYK2 = 1 or IL10R = 0 and IL17R = 1 and TYK2 = 1 or IL10R = 1 and TYK2 = 1; otherwise 0
   inputs: IL10R (activates), IL17R (activates), IL1R (activates), IL22R (activates), IL23R (activates), IL6R (activates), TYK2 (activates)
- STAT6: level 1 if IL4R = 1; otherwise 0
   inputs: IL4R (activates)
- TGFBR: level 1 if CD109 = 0 and TGFBR = 1 and TGFb = 1; otherwise 0
   inputs: CD109 (inhibits), TGFBR (activates), TGFb (activates)
- TGFb: level 1 if M1 = 1 and iDC = 1; otherwise 0
   inputs: M1 (activates), iDC (activates)
- TLR4: level 1 if ALX = 0 and AMPs = 0 and IL36 = 1 and TLR4 = 1 or ALX = 0 and AMPs = 1 and TLR4 = 1; otherwise 0
   inputs: ALX (inhibits), AMPs (activates), IL36 (activates), TLR4 (activates)
- TLR7: level 1 if LL37_Nucl = 1 and TLR7 = 1; otherwise 0
   inputs: LL37_Nucl (activates), TLR7 (activates)
- TNFAR: level 1 if TNFAR = 1 and TNFa = 1; otherwise 0
   inputs: TNFAR (activates), TNFa (activates)
- TNFa: level 1 if M1 = 0 and Neutrophil = 0 and Prol_KC = 0 and Tbet = 0 and iDC = 1 or M1 = 0 and Neutrophil = 0 and Prol_KC = 0 and Tbet = 1 and Th1 = 0 and iDC = 1 or M1 = 0 and Neutrophil = 0 and Prol_KC = 0 and Tbet = 1 and Th1 = 1 or M1 = 0 and Neutrophil = 0 and Prol_KC = 1 and STAT3 = 0 and Tbet = 0 and iDC = 1 or M1 = 0 and Neutrophil = 0 and Prol_KC = 1 and STAT3 = 0 and Tbet = 1 and Th1 = 0 and iDC = 1 or M1 = 0 and Neutrophil = 0 and Prol_KC = 1 and STAT3 = 0 and Tbet = 1 and Th1 = 1 or M1 = 0 and Neutrophil = 0 and Prol_KC = 1 and STAT3 = 1 or M1 = 0 and Neutrophil = 1 or M1 = 1; otherwise 0
   inputs: M1 (activates), Neutrophil (activates), Prol_KC (activates), STAT3 (activates), Tbet (activates), Th1 (activates), iDC (activates)
- TRAF3IP2: level 1 if IL17R = 1; otherwise 0
   inputs: IL17R (activates)
- TYK2: level 1 if IFNAR = 0 and IL12R = 0 and IL23R = 1 or IFNAR = 0 and IL12R = 1 or IFNAR = 1; otherwise 0
   inputs: IFNAR (activates), IL12R (activates), IL23R (activates)
- Tbet: level 1 if IL12R = 1; otherwise 0
   inputs: IL12R (activates)
- Th0: level 1 if CD28 = 1 and CD80 = 1; otherwise 0
   inputs: CD28 (activates), CD80 (activates)
- Th1: level 1 if IL10R = 0 and Tbet = 1 and Th0 = 1; otherwise 0
   inputs: IL10R (inhibits), Tbet (activates), Th0 (activates)
- Th17: level 1 if EP2 = 1 and EP4 = 1 and IL10R = 0 and RORgamma = 1 and Th0 = 1; otherwise 0
   inputs: EP2 (activates), EP4 (activates), IL10R (inhibits), RORgamma (activates), Th0 (activates)
- Th2: level 1 if GATA3 = 1 and IFNg = 0 and Th0 = 1; otherwise 0
   inputs: GATA3 (activates), IFNg (inhibits), Th0 (activates)
- Th22: level 1 if AhR = 1 and IL10R = 0 and Th0 = 1; otherwise 0
   inputs: AhR (activates), IL10R (inhibits), Th0 (activates)
- Treg: level 1 if FOXP3 = 0 and IL10 = 0 and LC = 1 or FOXP3 = 0 and IL10 = 1 or FOXP3 = 1 and IL10 = 0 and IL23R = 0 and IL6R = 0 and LC = 0 and Th0 = 1 or FOXP3 = 1 and IL10 = 0 and IL23R = 0 and IL6R = 0 and LC = 1 or FOXP3 = 1 and IL10 = 0 and IL23R = 0 and IL6R = 1 and LC = 1 or FOXP3 = 1 and IL10 = 0 and IL23R = 1 and LC = 1 or FOXP3 = 1 and IL10 = 1; otherwise 0
   inputs: FOXP3 (activates), IL10 (activates), IL23R (inhibits), IL6R (inhibits), LC (activates), Th0 (activates)
- Trigger: level 1 if Trigger = 1; otherwise 0
   inputs: Trigger (activates)
- aKC: level 1 if Trigger = 1; otherwise 0
   inputs: Trigger (activates)
- iDC: level 1 if CCR6 = 0 and IFNAR = 0 and IFNGR = 0 and TLR7 = 0 and TNFAR = 1 or CCR6 = 0 and IFNAR = 0 and IFNGR = 0 and TLR7 = 1 or CCR6 = 0 and IFNAR = 0 and IFNGR = 1 or CCR6 = 0 and IFNAR = 1 or CCR6 = 1; otherwise 0
   inputs: CCR6 (activates), IFNAR (activates), IFNGR (activates), TLR7 (activates), TNFAR (activates)
- pDC: level 1 if TLR7 = 1 and TNFAR = 0 or TLR7 = 1 and TNFAR = 1 and pDC = 0; otherwise 0
   inputs: TLR7 (activates), TNFAR (inhibits), pDC (inhibits)
- preDiff_KC: level 1 if Prol_KC = 1; otherwise 0
   inputs: Prol_KC (activates)

This is Tsirvouli2023 - PsoriaSys model: a multiscale psoriasis model (BioModels MODEL2308300001).

Publication: doi:10.1016/j.isci.2024.108859

The PsoriaSys model represent molecular and cellular interactions in the psoriatic microenvironment. The model is able to simulate the dynamics of keratinocyte proliferation in response to psoriatic triggers and perturbations. Dynamic simulations coupled with network graph metrics were used to identify target pairs with high influence on the system's behavior. Two target pairs, namely the combinatorial inhibition of neutrophil activation with PGE2 production or STAT3 activation, were predicted to reduce keratinocyte hyperproliferation at similar levels as IL-17 inhibition, which is the current standard treatment for moderate-to-severe cases.